Pathway: 4-amino-4-deoxy-alpha-L-arabinose undecaprenyl phosphate biosynthesis
Organism: Shigella flexneri serotype 5b (strain 8401)

Class: Glycolipid biosynthesis

Sub-pathway: 4-amino-4-deoxy-alpha-L-arabinose undecaprenyl phosphate from UDP-4-deoxy-4-formamido-beta-L-arabinose and undecaprenyl phosphate
Step 1 of 2: Undecaprenyl-phosphate 4-deoxy-4-formamido-L-arabinose transferase, gene arnC (SFV_2324), UniProt Q0T2M9, EC 2.4.2.53
  UDP-4-deoxy-4-formamido-beta-L-arabinose + di-trans,octa-cis-undecaprenyl phosphate = 4-deoxy-4-formamido-alpha-L-arabinopyranosyl di-trans,octa-cis-undecaprenyl phosphate + UDP [RHEA:27722]
  Location: Cell inner membrane; Multi-pass membrane protein
  Function: Catalyzes the transfer of 4-deoxy-4-formamido-L-arabinose from UDP to undecaprenyl phosphate. The modified arabinose is attached to lipid A and is required for resistance to polymyxin and cationic antimicrobial peptides.
  Evidence for the pathway: by sequence model
Step 2 of 2: Probable 4-deoxy-4-formamido-L-arabinose-phosphoundecaprenol deformylase ArnD, gene arnD (SFV_2326), UniProt Q0T2M7, EC 3.5.1.n3
  4-deoxy-4-formamido-alpha-L-arabinopyranosyl di-trans,octa-cis-undecaprenyl phosphate + H2O = 4-amino-4-deoxy-alpha-L-arabinopyranosyl di-trans,octa-cis-undecaprenyl phosphate + formate [RHEA:27734]
  Function: Catalyzes the deformylation of 4-deoxy-4-formamido-L-arabinose-phosphoundecaprenol to 4-amino-4-deoxy-L-arabinose-phosphoundecaprenol. The modified arabinose is attached to lipid A and is required for resistance to polymyxin and cationic antimicrobial peptides.
  Evidence for the pathway: by sequence model
